L-lysine biosynthesis via DAP pathway in Streptomyces coelicolor (strain ATCC BAA-471 / A3(2) / M145)

Class: Amino-acid biosynthesis

Sub-pathway: (S)-tetrahydrodipicolinate from L-aspartate
Step 3 of 4: 4-hydroxy-tetrahydrodipicolinate synthase 1, gene dapA1 (SCO1912), UniProt Q9X9W0, EC 4.3.3.7
  L-aspartate 4-semialdehyde + pyruvate = (2S,4S)-4-hydroxy-2,3,4,5-tetrahydrodipicolinate + H2O + H(+) [RHEA:34171]
  Location: Cytoplasm
  Evidence for the pathway: by sequence model
Step 3 of 4: 4-hydroxy-tetrahydrodipicolinate synthase 2, gene dapA2 (SCO5744), UniProt O86841, EC 4.3.3.7
  L-aspartate 4-semialdehyde + pyruvate = (2S,4S)-4-hydroxy-2,3,4,5-tetrahydrodipicolinate + H2O + H(+) [RHEA:34171]
  Location: Cytoplasm
  Function: Catalyzes the condensation of (S)-aspartate-beta-semialdehyde [(S)-ASA] and pyruvate to 4-hydroxy-tetrahydrodipicolinate (HTPA).
  Evidence for the pathway: by sequence model
Step 4 of 4: 4-hydroxy-tetrahydrodipicolinate reductase, gene dapB (SCO5739), UniProt O86836, EC 1.17.1.8
  (S)-2,3,4,5-tetrahydrodipicolinate + NAD(+) + H2O = (2S,4S)-4-hydroxy-2,3,4,5-tetrahydrodipicolinate + NADH + H(+) [RHEA:35323]
  (S)-2,3,4,5-tetrahydrodipicolinate + NADP(+) + H2O = (2S,4S)-4-hydroxy-2,3,4,5-tetrahydrodipicolinate + NADPH + H(+) [RHEA:35331]
  Location: Cytoplasm
  Evidence for the pathway: by sequence model

Sub-pathway: LL-2,6-diaminopimelate from (S)-tetrahydrodipicolinate (succinylase route)
Step 1 of 3: 2,3,4,5-tetrahydropyridine-2,6-dicarboxylate N-succinyltransferase, gene dapD (SCO1916), UniProt Q9X9V6, EC 2.3.1.117
  (S)-2,3,4,5-tetrahydrodipicolinate + succinyl-CoA + H2O = (S)-2-succinylamino-6-oxoheptanedioate + CoA [RHEA:17325]
  Location: Cytoplasm
  Evidence for the pathway: by sequence model

Sub-pathway: DL-2,6-diaminopimelate from LL-2,6-diaminopimelate
Step 1 of 1: Diaminopimelate epimerase, gene dapF (SCO5793), UniProt O69969, EC 5.1.1.7
  (2S,6S)-2,6-diaminopimelate = meso-2,6-diaminopimelate [RHEA:15393]
  Location: Cytoplasm
  Function: Catalyzes the stereoinversion of LL-2,6-diaminopimelate (L,L-DAP) to meso-diaminopimelate (meso-DAP), a precursor of L-lysine and an essential component of the bacterial peptidoglycan.
  Evidence for the pathway: by sequence model

Sub-pathway: L-lysine from DL-2,6-diaminopimelate
Step 1 of 1: Diaminopimelate decarboxylase, gene lysA (SCO6438), UniProt Q9ZBH5, EC 4.1.1.20
  meso-2,6-diaminopimelate + H(+) = L-lysine + CO2 [RHEA:15101]
  Cofactors: pyridoxal 5'-phosphate
  Function: Specifically catalyzes the decarboxylation of meso-diaminopimelate (meso-DAP) to L-lysine.
  Evidence for the pathway: by sequence model
